Level of organisation: Tissue
Organ: mammary gland
Component: object Adenoma (D000236), action increased
Component: object Carcinoma (D002277), action increased
Upstream events: Hyperplasia, Mammary gland; Increased, latency period; Increased, hyperplasia (mammary gland)

Name: Increased, Adenomas/carcinomas (mammary)
Key event 1079, AOP-Wiki

Part of:
- GnRH pulse disruption leading to mammary adenomas and carcinomas in the SD rat. (AOP 168, as adverse outcome)
- Anti-dopaminergic activity leading to mammary adenomas and carcinomas in the SD rat (AOP 170, as adverse outcome)